Pathway figure: Neural Circuit Modulation During Deep Brain Stimulation at the Subthalamic Nucleus for Parkinson's Disease: What Have We Learned from Neuroimaging Studies?
Paper: Neural Circuit Modulation During Deep Brain Stimulation at the Subthalamic Nucleus for Parkinson's Disease: What Have We Learned from Neuroimaging Studies?. Daniel L. Albaugh, et al. Brain Connect. 2014 Feb 1;4(1):1-14. PMC5349222, F1
Text mining of the figure suggests these Homo sapiens genes: GYPE, GPI, EEF1A2

Caption: Simplified model of the cortico-basal ganglia-thalamo-cortical loop. Both STN and GPi are common targets for Parkinson's therapy. Glu, glutamatatergic; GABA, GABAergic; GPe, globus pallidus external segment; GPi, globus pallidus internal segment; STN, subthalamic nucleus; VA/VL, ventral anterior/ventrolateral. Important circuit elements not shown include cortical innervation of STN (hyperdirect pathway), dopaminergic inputs to striatum and extrastriatal areas via the substantia nigra pars compacta, and the substantia nigra pars reticulata as a basal ganglia output nucleus.
